An enzyme

Reaction
  thioredoxin + ROOH = thioredoxin disulfide + H2O + ROH

Reactions in KEGG
  Thioredoxin + ROOH <=> Thioredoxin disulfide + H2O + ROH (R12570)

Substrates
  thioredoxin; ROOH

Products
  thioredoxin disulfide; H2O; ROH

This enzyme is thioredoxin-dependent peroxiredoxin.
EC 1.11.1.24
Class: Oxidoreductases > Acting on a peroxide as acceptor > Peroxidases
Systematic name: thioredoxin:hydroperoxide oxidoreductase
Also called: thioredoxin peroxidase; bcp (gene name); tpx (gene name); PrxQ

Comment
  Peroxiredoxins (Prxs) are a ubiquitous family of antioxidant proteins. They can be divided into three classes: typical 2-Cys, atypical 2-Cys and 1-Cys peroxiredoxins [4]. The peroxidase reaction comprises two steps centred around a redox-active cysteine called the peroxidatic cysteine. All three peroxiredoxin classes have the first step in common, in which the peroxidatic cysteine attacks the peroxide substrate and is oxidized to S-hydroxycysteine (a sulfenic acid) (see {single/111115a::mechanism}). The second step of the peroxidase reaction, the regeneration of cysteine from S-hydroxycysteine, distinguishes the three peroxiredoxin classes. For typical 2-Cys Prxs, in the second step, the peroxidatic S-hydroxycysteine from one subunit is attacked by the 'resolving' cysteine located in the C-terminus of the second subunit, to form an intersubunit disulfide bond, which is then reduced by one of several cell-specific thiol-containing reductants completing the catalytic cycle. In the atypical 2-Cys Prxs, both the peroxidatic cysteine and its resolving cysteine are in the same polypeptide, so their reaction forms an intrachain disulfide bond. The 1-Cys Prxs conserve only the peroxidatic cysteine, so its regeneration involves direct interaction with a reductant molecule. Thioredoxin-dependent peroxiredoxins are the most common. They have been reported from archaea, bacteria, fungi, plants, and animals.

Orthologs
  peroxiredoxin 2/4 (PRDX2_4, ahpC, K03386): human PRDX4, PRDX2; budding yeast TSA2, TSA1; Arabidopsis AT3G11630, 2-Cys_Prx_B
  thioredoxin-dependent peroxiredoxin (prx, K24158)
  peroxiredoxin (GPX, K23856): budding yeast GPX2, HYR1, GPX1
  peroxiredoxin 3 (PRDX3, K20011): human PRDX3
  thioredoxin-dependent peroxiredoxin (prxII, K24157)
  peroxiredoxin 5 (PRDX5, K11187): human PRDX5
  thioredoxin-dependent peroxiredoxin (tpx, K11065): E. coli tpx
  alkyl hydroperoxide reductase 1 (AHP1, K14171): budding yeast AHP1
  thioredoxin-dependent peroxiredoxin (BCP, PRXQ, K03564): budding yeast DOT5; Arabidopsis PRXQ; E. coli bcp
  peroxiredoxin 1 (PRDX1, K13279): human PRDX1

History
  EC 1.11.1.24 created 1983 as EC 1.11.1.15, part transferred 2020 to EC 1.11.1.24

References
  Kang SW et al. Mammalian peroxiredoxin isoforms can reduce hydrogen peroxide generated in response to growth factors and tumor necrosis factor-alpha. J Biol Chem 273:6297-302 (1998) PMID:9497357
  Kong W et al. A novel peroxiredoxin of the plant Sedum lineare is a homologue of Escherichia coli bacterioferritin co-migratory protein (Bcp). Biochem J 351:107-14 (2000) PMID:10998352
  Jeong W et al. Thioredoxin-dependent hydroperoxide peroxidase activity of bacterioferritin comigratory protein (BCP) as a new member of the thiol-specific antioxidant protein (TSA)/Alkyl hydroperoxide peroxidase C (AhpC) family. J Biol Chem 275:2924-30 (2000) PMID:10644761
  Wood ZA et al. Structure, mechanism and regulation of peroxiredoxins. Trends Biochem Sci 28:32-40 (2003) PMID:12517450
  Jeon SJ and Ishikawa K. Characterization of novel hexadecameric thioredoxin peroxidase from Aeropyrum pernix K1. J Biol Chem 278:24174-80 (2003) PMID:12707274
  Perez-Perez ME et al. A comprehensive analysis of the peroxiredoxin reduction system in the Cyanobacterium Synechocystis sp. strain PCC 6803 reveals that all five peroxiredoxins are thioredoxin dependent. J Bacteriol 191:7477-89 (2009) PMID:19820102
